Ajay_Bhalla_2007_PKM (BioModels MODEL9147232940) (part 1 of 2)

Publication: PMID 19404460

Compartments: default_compartment (size 1e-18); dendgeom (size 1.5e-15)

Species
- PKC_slash_PKC_minus_Ca [dendgeom]: initial 3.72076e-17
- PKC_slash_PKC_minus_Ca_minus_memb_star_ [dendgeom]: initial 1.38955e-17
- PKC_slash_PKC_minus_DAG_minus_memb_star_ [dendgeom]: initial 9.43516e-21
- PKC_slash_PKC_minus_Ca_minus_DAG [dendgeom]: initial 8.46314e-23
- PKC_slash_PKC_minus_DAG [dendgeom]: initial 1.16101e-16
- PKC_slash_PKC_minus_cytosolic [dendgeom]: initial 1
- PKC_slash_PKM_minus_zeta [dendgeom]: initial 0.01
- PKC_minus_active_slash_PKC_minus_act_minus_raf_slash_PKC_minus_act_minus_raf_cplx [dendgeom]: initial 0
- PKC_minus_active_slash_PKC_minus_inact_minus_GAP_slash_PKC_minus_inact_minus_GAP_cplx [dendgeom]: initial 0
- PKC_minus_active_slash_PKC_minus_act_minus_GEF_slash_PKC_minus_act_minus_GEF_cplx [dendgeom]: initial 0
- MAPK_star_ [dendgeom]: initial 0
- MAPK_star__slash_MAPK_star__minus_feedback_slash_MAPK_star__minus_feedback_cplx [dendgeom]: initial 0
- MAPK_slash_craf_minus_1 [dendgeom]: initial 0.5
- MAPK_slash_craf_minus_1_star_ [dendgeom]: initial 0
- MAPK_slash_MAPKK [dendgeom]: initial 0.5
- MAPK_slash_MAPK [dendgeom]: initial 3.59997
- MAPK_slash_craf_minus_1_star__star_ [dendgeom]: initial 0
- MAPK_slash_MAPK_minus_tyr [dendgeom]: initial 0
- MAPK_slash_MAPKK_star_ [dendgeom]: initial 0
- MAPK_slash_MAPKK_star__slash_MAPKKtyr_slash_MAPKKtyr_cplx [dendgeom]: initial 0
- MAPK_slash_MAPKK_star__slash_MAPKKthr_slash_MAPKKthr_cplx [dendgeom]: initial 0
- MAPK_slash_MAPKK_minus_ser [dendgeom]: initial 0
- MAPK_slash_Raf_minus_GTP_minus_Ras [dendgeom]: initial 0
- MAPK_slash_Raf_minus_GTP_minus_Ras_slash_Raf_minus_GTP_minus_Ras_dot_1_slash_Raf_minus_GTP_minus_Ras_dot_1_cplx [dendgeom]: initial 0
- MAPK_slash_Raf_minus_GTP_minus_Ras_slash_Raf_minus_GTP_minus_Ras_dot_2_slash_Raf_minus_GTP_minus_Ras_dot_2_cplx [dendgeom]: initial 0
- MAPK_slash_Raf_star__minus_GTP_minus_Ras [dendgeom]: initial 0
- MAPK_slash_Raf_star__minus_GTP_minus_Ras_slash_Raf_star__minus_GTP_minus_Ras_dot_1_slash_Raf_star__minus_GTP_minus_Ras_dot_1_cplx [dendgeom]: initial 0
- MAPK_slash_Raf_star__minus_GTP_minus_Ras_slash_Raf_star__minus_GTP_minus_Ras_dot_2_slash_Raf_star__minus_GTP_minus_Ras_dot_2_cplx [dendgeom]: initial 0
- MKP_minus_1 [dendgeom]: initial 0.02
- MKP_minus_1_slash_MKP1_minus_tyr_minus_deph_slash_MKP1_minus_tyr_minus_deph_cplx [dendgeom]: initial 0
- MKP_minus_1_slash_MKP1_minus_thr_minus_deph_slash_MKP1_minus_thr_minus_deph_cplx [dendgeom]: initial 0
- PPhosphatase2A [dendgeom]: initial 1
- PPhosphatase2A_slash_craf_minus_deph_slash_craf_minus_deph_cplx [dendgeom]: initial 0
- PPhosphatase2A_slash_MAPKK_minus_deph_slash_MAPKK_minus_deph_cplx [dendgeom]: initial 0
- PPhosphatase2A_slash_MAPKK_minus_deph_minus_ser_slash_MAPKK_minus_deph_minus_ser_cplx [dendgeom]: initial 0
- PPhosphatase2A_slash_craf_star__star__minus_deph_slash_craf_star__star__minus_deph_cplx [dendgeom]: initial 0
- Ras_slash_inact_minus_GEF [dendgeom]: initial 0.1
- Ras_slash_inact_minus_GEF_slash_basal_GEF_activity_slash_basal_GEF_activity_cplx [dendgeom]: initial 0
- Ras_slash_GEF_star_ [dendgeom]: initial 0
- Ras_slash_GEF_star__slash_GEF_star__minus_act_minus_ras_slash_GEF_star__minus_act_minus_ras_cplx [dendgeom]: initial 0
- Ras_slash_GTP_minus_Ras [dendgeom]: initial 0
- Ras_slash_GDP_minus_Ras [dendgeom]: initial 0.5
- Ras_slash_GAP_star_ [dendgeom]: initial 0
- Ras_slash_GAP [dendgeom]: initial 0.01
- Ras_slash_GAP_slash_GAP_minus_inact_minus_ras_slash_GAP_minus_inact_minus_ras_cplx [dendgeom]: initial 0
- Ras_slash_CaM_minus_GEF [dendgeom]: initial 0
- Ras_slash_CaM_minus_GEF_slash_CaM_minus_GEF_minus_act_minus_ras_slash_CaM_minus_GEF_minus_act_minus_ras_cplx [dendgeom]: initial 0
- CaM_slash_CaM [dendgeom]: initial 20
- CaM_slash_CaM_minus_Ca3 [dendgeom]: initial 0
- CaM_slash_CaM_minus_Ca4 [dendgeom]: initial 0
- CaM_slash_CaM_minus_Ca2 [dendgeom]: initial 0
- CaM_slash_CaM_minus_Ca [dendgeom]: initial 0
- Ca [dendgeom]: initial 0.08
- PKM_slash_Ca_detector [dendgeom]: initial 1
- PKM_slash_PKM_synthesis [dendgeom]: initial 0.001
- PKM_slash_PKM_synthesis_slash_kenz_slash_kenz_cplx [dendgeom]: initial 0
- PKM_slash_Ca_dot_detector_complex [dendgeom]: initial 0
- PKM_slash_Ca_dot_detector_complex_slash_kenz_slash_kenz_cplx [dendgeom]: initial 0
- PKM_slash_PKM_activator [dendgeom]: initial 0.2
- DAG [dendgeom]: initial 12.1999; fixed
- PKM_slash_AA_pool [dendgeom]: initial 1; fixed. Amino acid pool for synthesis.
- PKM_slash_degraded_PKM [dendgeom]: initial 0; fixed
- Ca_input [dendgeom]: initial 0.08; fixed
- PKC_minus_active [dendgeom]: initial 0; fixed

Reactions
1. PKC_slash_PKC_minus_act_minus_by_minus_Ca: PKC_slash_PKC_minus_cytosolic [dendgeom] + Ca [dendgeom] <=> PKC_slash_PKC_minus_Ca [dendgeom]
   rate = kf * PKC_slash_PKC_minus_cytosolic * Ca - kb * PKC_slash_PKC_minus_Ca
   with kf = 7.54205e-14 litre^2 10^-6 mole^-1 second^-1, kb = 6.285e-14 litre second^-1
   Need est of rate of assoc of Ca and PKC. Assume it is fast The original parameter-searched kf of 439.4 has been scaled by 1/6e8 to account for change of units to n. Kf now 8.16e-7, kb=.6085 Raised kf to 1e-6 to match Ca curve, kb to .5
2. PKC_slash_PKC_minus_act_minus_by_minus_DAG: DAG [dendgeom] + PKC_slash_PKC_minus_Ca [dendgeom] <=> PKC_slash_PKC_minus_Ca_minus_DAG [dendgeom]
   rate = kf * DAG * PKC_slash_PKC_minus_Ca - kb * PKC_slash_PKC_minus_Ca_minus_DAG
   with kf = 1.00557e-15 litre^2 10^-6 mole^-1 second^-1, kb = 1.08539e-12 litre second^-1
   Need est of rate. Assume it is fast Obtained from param search kf raised 10 X : see Shinomura et al PNAS 88 5149-5153 1991. kf changed from 3.865e-7 to 2.0e-7 in line with closer analysis of Shinomura data. 26 June 1996: Corrected DAG data: reduce kf 15x from 2e-7 to 1.333e-8
3. PKC_slash_PKC_minus_Ca_minus_to_minus_memb: PKC_slash_PKC_minus_Ca [dendgeom] <=> PKC_slash_PKC_minus_Ca_minus_memb_star_ [dendgeom]
   rate = kf * PKC_slash_PKC_minus_Ca - kb * PKC_slash_PKC_minus_Ca_minus_memb_star_
   with kf = 1.59702e-13 litre second^-1, kb = 4.40277e-13 litre second^-1
4. PKC_slash_PKC_minus_DAG_minus_to_minus_memb: PKC_slash_PKC_minus_Ca_minus_DAG [dendgeom] <=> PKC_slash_PKC_minus_DAG_minus_memb_star_ [dendgeom]
   rate = kf * PKC_slash_PKC_minus_Ca_minus_DAG - kb * PKC_slash_PKC_minus_DAG_minus_memb_star_
   with kf = 1.257e-13 litre second^-1, kb = 1.257e-14 litre second^-1
   Raise kb from .087 to 0.1 to match data from Shinomura et al. Lower kf from 1.155 to 1.0 to match data from Shinomura et al.
5. PKC_slash_PKC_minus_n_minus_DAG: PKC_slash_PKC_minus_cytosolic [dendgeom] + DAG [dendgeom] <=> PKC_slash_PKC_minus_DAG [dendgeom]
   rate = kf * PKC_slash_PKC_minus_cytosolic * DAG - kb * PKC_slash_PKC_minus_DAG
   with kf = 7.54205e-17 litre^2 10^-6 mole^-1 second^-1, kb = 1.257e-14 litre second^-1
   kf raised 10 X based on Shinomura et al PNAS 88 5149-5153 1991 closer analysis of Shinomura et al: kf now 1e-8 (was 1.66e-8). Further tweak. To get sufficient AA synergy, increase kf to 1.5e-8 26 June 1996: Corrected DAG levels: reduce kf by 15x from 1.5e-8 to 1e-9
6. Ras_minus_act_minus_craf: MAPK_slash_craf_minus_1_star_ [dendgeom] + Ras_slash_GTP_minus_Ras [dendgeom] <=> MAPK_slash_Raf_star__minus_GTP_minus_Ras [dendgeom]
   rate = kf * MAPK_slash_craf_minus_1_star_ * Ras_slash_GTP_minus_Ras - kb * MAPK_slash_Raf_star__minus_GTP_minus_Ras
   with kf = 1.25699e-12 litre^2 10^-6 mole^-1 second^-1, kb = 6.285e-14 litre second^-1
   Assume the binding is fast and limited only by the amount of Ras* available. So kf=kb/[craf-1] If kb is 1/sec, then kf = 1/0.2 uM = 1/(0.2 * 6e5) = 8.3e-6 Later: Raise it by 10 X to 4e-5 From Hallberg et al JBC 269:6 3913-3916 1994, 3% of cellular Raf is complexed with Ras. So we raise kb 4x to 4 This step needed to memb-anchor and activate Raf: Leevers et al Nature 369 411-414 May 16, 2003 Changed Ras and Raf to synaptic levels, an increase of about 2x for each. To maintain the percentage of complexed Raf, reduced the kf by 2.4 fold to 10.
7. Ras_slash_dephosph_minus_GEF: Ras_slash_GEF_star_ [dendgeom] <=> Ras_slash_inact_minus_GEF [dendgeom]
   rate = kf * Ras_slash_GEF_star_ - kb * Ras_slash_inact_minus_GEF
   with kf = 1.257e-13 litre second^-1, kb = 0 litre second^-1
8. Ras_slash_Ras_minus_intrinsic_minus_GTPase: Ras_slash_GTP_minus_Ras [dendgeom] <=> Ras_slash_GDP_minus_Ras [dendgeom]
   rate = kf * Ras_slash_GTP_minus_Ras - kb * Ras_slash_GDP_minus_Ras
   with kf = 1.257e-17 litre second^-1, kb = 0 litre second^-1
   This is extremely slow (1e-4), but it is significant as so little GAP actually gets complexed with it that the total GTP turnover rises only by 2-3 X (see Gibbs et al, JBC 265(33) 20437-20422) and Eccleston et al JBC 268(36) 27012-27019 kf = 1e-4
9. Ras_slash_dephosph_minus_GAP: Ras_slash_GAP_star_ [dendgeom] <=> Ras_slash_GAP [dendgeom]
   rate = kf * Ras_slash_GAP_star_ - kb * Ras_slash_GAP
   with kf = 1.257e-14 litre second^-1, kb = 0 litre second^-1
   Assume a reasonably good rate for dephosphorylating it, 1/sec
10. Ras_slash_CaM_minus_bind_minus_GEF: Ras_slash_inact_minus_GEF [dendgeom] + CaM_slash_CaM_minus_Ca4 [dendgeom] <=> Ras_slash_CaM_minus_GEF [dendgeom]
   rate = kf * Ras_slash_inact_minus_GEF * CaM_slash_CaM_minus_Ca4 - kb * Ras_slash_CaM_minus_GEF
   with kf = 2.51398e-11 litre^2 10^-6 mole^-1 second^-1, kb = 1.257e-13 litre second^-1
   We have no numbers for this. It is probably between the two extremes represented by the CaMKII phosph states, and I have used guesses based on this. kf=1e-4 kb=1 The reaction is based on Farnsworth et al Nature 376 524-527 1995
11. CaM_slash_CaM_minus_Ca3_minus_bind_minus_Ca: CaM_slash_CaM_minus_Ca3 [dendgeom] + Ca [dendgeom] <=> CaM_slash_CaM_minus_Ca4 [dendgeom]
   rate = kf * CaM_slash_CaM_minus_Ca3 * Ca - kb * CaM_slash_CaM_minus_Ca4
   with kf = 5.84508e-14 litre^2 10^-6 mole^-1 second^-1, kb = 1.257e-12 litre second^-1
   Use K3 = 21.5 uM here from Stemmer and Klee table 3. kb/kf =21.5 * 6e5 so kf = 7.75e-7, kb = 10
12. CaM_slash_CaM_minus_bind_minus_Ca: CaM_slash_CaM [dendgeom] + Ca [dendgeom] <=> CaM_slash_CaM_minus_Ca [dendgeom]
   rate = kf * CaM_slash_CaM * Ca - kb * CaM_slash_CaM_minus_Ca
   with kf = 1.06653e-12 litre^2 10^-6 mole^-1 second^-1, kb = 1.0666e-12 litre second^-1
   Lets use the fast rate consts here. Since the rates are so different, I am not sure whether the order is relevant. These correspond to the TR2C fragment. We use the Martin et al rates here, plus the Drabicowski binding consts. All are scaled by 3X to cell temp. kf = 2e-10 kb = 72 Stemmer & Klee: K1=.9, K2=1.1. Assume 1.0uM for both. kb/kf=3.6e11. If kb=72, kf = 2e-10 (Exactly the same !) 19 May 2006. Splitting the old CaM-TR2-bind-Ca reaction into two steps, each binding 1 Ca. This improves numerical stability and is conceptually better too. Overall rates are the same, so each kf and kb is the square root of the earlier ones. So kf = 1.125e-4, kb = 8.4853
13. CaM_slash_CaM_minus_Ca2_minus_bind_minus_Ca: CaM_slash_CaM_minus_Ca2 [dendgeom] + Ca [dendgeom] <=> CaM_slash_CaM_minus_Ca3 [dendgeom]
   rate = kf * CaM_slash_CaM_minus_Ca2 * Ca - kb * CaM_slash_CaM_minus_Ca3
   with kf = 4.52523e-13 litre^2 10^-6 mole^-1 second^-1, kb = 1.257e-12 litre second^-1
   K3 = 21.5, K4 = 2.8. Assuming that the K4 step happens first, we get kb/kf = 2.8 uM = 1.68e6 so kf =6e-6 assuming kb = 10
14. CaM_slash_CaM_minus_Ca_minus_bind_minus_Ca: CaM_slash_CaM_minus_Ca [dendgeom] + Ca [dendgeom] <=> CaM_slash_CaM_minus_Ca2 [dendgeom]
   rate = kf * CaM_slash_CaM_minus_Ca * Ca - kb * CaM_slash_CaM_minus_Ca2
   with kf = 1.06653e-12 litre^2 10^-6 mole^-1 second^-1, kb = 1.0666e-12 litre second^-1
   Lets use the fast rate consts here. Since the rates are so different, I am not sure whether the order is relevant. These correspond to the TR2C fragment. We use the Martin et al rates here, plus the Drabicowski binding consts. All are scaled by 3X to cell temp. kf = 2e-10 kb = 72 Stemmer & Klee: K1=.9, K2=1.1. Assume 1.0uM for both. kb/kf=3.6e11. If kb=72, kf = 2e-10 (Exactly the same !) 19 May 2006. Splitting the old CaM-TR2-bind-Ca reaction into two steps, each binding 1 Ca. This improves numerical stability and is conceptually better too. Overall rates are the same, so each kf and kb is the square root of the earlier ones. So kf = 1.125e-4, kb = 8.4853
15. Ras_minus_act_minus_unphosph_minus_raf: MAPK_slash_craf_minus_1 [dendgeom] + Ras_slash_GTP_minus_Ras [dendgeom] <=> MAPK_slash_Raf_minus_GTP_minus_Ras [dendgeom]
   rate = kf * MAPK_slash_craf_minus_1 * Ras_slash_GTP_minus_Ras - kb * MAPK_slash_Raf_minus_GTP_minus_Ras
   with kf = 0 litre^2 10^-6 mole^-1 second^-1, kb = 0 litre second^-1
   18 May 2003. This reaction is here to provide basal activity for MAPK as well as the potential for direct EGF stimulus without PKC activation. Based on model from FB/fb28c.g: the model used for MKP-1 turnover. The rates there were constrained by basal activity values.
16. PKM_slash_PKM_degradation: PKC_slash_PKM_minus_zeta [dendgeom] <=> PKM_slash_degraded_PKM [dendgeom]
   rate = kf * PKC_slash_PKM_minus_zeta - kb * PKM_slash_degraded_PKM
   with kf = 6.285e-17 litre second^-1, kb = 0 litre second^-1
   Time-course of 2 hours.
17. PKM_slash_turn_off_activator: PKM_slash_PKM_synthesis [dendgeom] <=> PKM_slash_PKM_activator [dendgeom]
   rate = kf * PKM_slash_PKM_synthesis - kb * PKM_slash_PKM_activator
   with kf = 1.257e-16 litre second^-1, kb = 0 litre second^-1
18. PKM_slash_trigger_PKM: PKM_slash_Ca_detector [dendgeom] + CaM_slash_CaM_minus_Ca4 [dendgeom] <=> PKM_slash_Ca_dot_detector_complex [dendgeom]
   rate = kf * PKM_slash_Ca_detector * CaM_slash_CaM_minus_Ca4 - kb * PKM_slash_Ca_dot_detector_complex
   with kf = 1.25699e-12 litre^2 10^-6 mole^-1 second^-1, kb = 1.257e-13 litre second^-1
19. Ca_diff: Ca_input [dendgeom] <=> Ca [dendgeom]
   rate = kf * Ca_input - kb * Ca
   with kf = 6.285e-13 litre second^-1, kb = 6.285e-13 litre second^-1
20. PKC_minus_active_slash_PKC_minus_act_minus_raf_1: MAPK_slash_craf_minus_1 [dendgeom] + PKC_minus_active [dendgeom] <=> PKC_minus_active_slash_PKC_minus_act_minus_raf_slash_PKC_minus_act_minus_raf_cplx [dendgeom]
   rate = k1 * MAPK_slash_craf_minus_1 * PKC_minus_active - k2 * PKC_minus_active_slash_PKC_minus_act_minus_raf_slash_PKC_minus_act_minus_raf_cplx
   with k1 = 1.25699e-13 litre^2 10^-6 mole^-1 second^-1, k2 = 2.0112e-12 litre second^-1
   Rate consts from Chen et al Biochem 32, 1032 (1993) k3 = k2 = 4 k1 = 9e-5 recalculated gives 1.666e-5, which is not very different. Looks like k3 is rate-limiting in this case: there is a huge amount of craf locked up in the enz complex. Let us assume a 10x higher Km, ie, lower affinity. k1 drops by 10x. Also changed k2 to 4x k3. Lowerd k1 to 1e-6 to balance 10X DAG sensitivity of PKC
21. PKC_minus_active_slash_PKC_minus_act_minus_raf_2: PKC_minus_active_slash_PKC_minus_act_minus_raf_slash_PKC_minus_act_minus_raf_cplx [dendgeom] => MAPK_slash_craf_minus_1_star_ [dendgeom] + PKC_minus_active [dendgeom]
   rate = k3 * PKC_minus_active_slash_PKC_minus_act_minus_raf_slash_PKC_minus_act_minus_raf_cplx
   with k3 = 5.028e-13 litre second^-1
22. PKC_minus_active_slash_PKC_minus_inact_minus_GAP_1: Ras_slash_GAP [dendgeom] + PKC_minus_active [dendgeom] <=> PKC_minus_active_slash_PKC_minus_inact_minus_GAP_slash_PKC_minus_inact_minus_GAP_cplx [dendgeom]
   rate = k1 * Ras_slash_GAP * PKC_minus_active - k2 * PKC_minus_active_slash_PKC_minus_inact_minus_GAP_slash_PKC_minus_inact_minus_GAP_cplx
   with k1 = 7.54205e-13 litre^2 10^-6 mole^-1 second^-1, k2 = 2.0112e-12 litre second^-1
   Rate consts copied from PCK-act-raf This reaction inactivates GAP. The idea is from the Boguski and McCormick review.
23. PKC_minus_active_slash_PKC_minus_inact_minus_GAP_2: PKC_minus_active_slash_PKC_minus_inact_minus_GAP_slash_PKC_minus_inact_minus_GAP_cplx [dendgeom] => Ras_slash_GAP_star_ [dendgeom] + PKC_minus_active [dendgeom]
   rate = k3 * PKC_minus_active_slash_PKC_minus_inact_minus_GAP_slash_PKC_minus_inact_minus_GAP_cplx
   with k3 = 5.028e-13 litre second^-1
24. PKC_minus_active_slash_PKC_minus_act_minus_GEF_1: Ras_slash_inact_minus_GEF [dendgeom] + PKC_minus_active [dendgeom] <=> PKC_minus_active_slash_PKC_minus_act_minus_GEF_slash_PKC_minus_act_minus_GEF_cplx [dendgeom]
   rate = k1 * Ras_slash_inact_minus_GEF * PKC_minus_active - k2 * PKC_minus_active_slash_PKC_minus_act_minus_GEF_slash_PKC_minus_act_minus_GEF_cplx
   with k1 = 7.54205e-13 litre^2 10^-6 mole^-1 second^-1, k2 = 2.0112e-12 litre second^-1
   Rate consts from PKC-act-raf. This reaction activates GEF. It can lead to at least 2X stim of ras, and a 2X stim of MAPK over and above that obtained via direct phosph of c-raf. Note that it is a push-pull reaction, and there is also a contribution through the phosphorylation and inactivation of GAPs. The original PKC-act-raf rate consts are too fast. We lower K1 by 10 X
25. PKC_minus_active_slash_PKC_minus_act_minus_GEF_2: PKC_minus_active_slash_PKC_minus_act_minus_GEF_slash_PKC_minus_act_minus_GEF_cplx [dendgeom] => Ras_slash_GEF_star_ [dendgeom] + PKC_minus_active [dendgeom]
   rate = k3 * PKC_minus_active_slash_PKC_minus_act_minus_GEF_slash_PKC_minus_act_minus_GEF_cplx
   with k3 = 5.028e-13 litre second^-1
26. MAPK_star__slash_MAPK_star__minus_feedback_1: MAPK_slash_craf_minus_1_star_ [dendgeom] + MAPK_star_ [dendgeom] <=> MAPK_star__slash_MAPK_star__minus_feedback_slash_MAPK_star__minus_feedback_cplx [dendgeom]
   rate = k1 * MAPK_slash_craf_minus_1_star_ * MAPK_star_ - k2 * MAPK_star__slash_MAPK_star__minus_feedback_slash_MAPK_star__minus_feedback_cplx
   with k1 = 2.45122e-13 litre^2 10^-6 mole^-1 second^-1, k2 = 5.028e-12 litre second^-1
   Ueki et al JBC 269(22):15756-15761 show the presence of this step, but not the rate consts, which are derived from Sanghera et al JBC 265(1):52-57, 1990, see the deriv in the MAPK* notes.
27. MAPK_star__slash_MAPK_star__minus_feedback_2: MAPK_star__slash_MAPK_star__minus_feedback_slash_MAPK_star__minus_feedback_cplx [dendgeom] => MAPK_slash_craf_minus_1_star__star_ [dendgeom] + MAPK_star_ [dendgeom]
   rate = k3 * MAPK_star__slash_MAPK_star__minus_feedback_slash_MAPK_star__minus_feedback_cplx
   with k3 = 1.257e-12 litre second^-1